Regulon: BgaR regulon
Species: Bifidobacterium angulatum DSM 20098
Database: RegPrecise 3
Biological process: Galactosides utilization
Effector: Beta-galactosides
Regulator family: LacI
Regulator locus tag: BIFANG_00301
Regulog: BgaR - Bifidobacteriaceae
Regulator type: Transcription factor
Size: 2 genes in 2 operons
Method: comparative genomics reconstruction; positions are relative to the first gene's start codon

Regulated operons:
Operon bgaR
  Site: AAATGTTTGCGTTATCATTA at -176 (score 6)
  bgaR (BIFANG_00301): Transcriptional regulator for beta-galactosides utilization, LacI family
Operon bgaB
  Sites: AAATGGTTTCGTCACCATTT at -124 (score 4.8); TAATGATAACGCAAACATTT at -35 (score 6)
  bgaB (BIFANG_00302): Beta-galactosidase (EC 3.2.1.23)
